LGI-ADAM interactions

Organism: Homo sapiens
Source: Reactome R-HSA-5682910

Part of: Developmental Biology

Synapse formation and maturation require multiple interactions between presynaptic and postsynaptic neurons. These interactions are mediated by a diverse set of synaptogenic proteins (Kegel et al. 2013, Siddiqui & Craig 2011). Initial synapse formation needs both the binding of secreted proteins to presynaptic and postsynaptic receptors, and the direct binding between presynaptic and postsynaptic transmembrane proteins. One class of molecules that plays an important role in cellular interactions in nervous system development and function is the leucine-rich glioma inactivated (LGI) protein family. These are secreted synaptogenic proteins consisting of an LRR (leucine-rich repeat) domain and a epilepsy-associated or EPTP (epitempin) domain (Gu et al. 2002). Both protein domains are generally involved in protein-protein interactions. Genetic and biochemical evidence suggests that the mechanism of action of LGI proteins involves binding to a subset of cell surface receptors belonging to the ADAM (a disintegrin and metalloproteinase) family, i.e. ADAM11, ADAM22 and ADAM23. These interactions play crucial role in the development and function of the vertebrate nervous system mainly mediating synaptic transmission and myelination (Kegel et al. 2013, Novak 2004, Seals & Courtneidge 2003).
PMID: 12514095, 23713523, 14975408

Steps (the source gives no order):

(1) LGI2 binds ADAM22,23
Leucine-rich glioma inactivated 2 (LGI2) like LIG1, is neuronally secreted and acts on ADAM (a-disintegrin-and-metalloproteinase) family of neuronal membrane proteins, which function in synapse remodelling. Based on the experiments performed in canine and rat brain it proves that LGI2 interacts with ADAM22 and ADAM23 following secretion. Truncation of Lgi2 prevents its secretion and ADAM interactions causing remitting focal-onset epilepsy in dogs between ages one and four months, which is equivalent to human two to eight years. It has been suggested that LGI2 participates in protecting the brain against seizures during the pruning phase of neurodevelopment (Seppala et al. 2011).
Equation: ADAM22,23 [plasma membrane] + LGI2 [extracellular region] -> LGI2:ADAM22,23 [plasma membrane]
Where:
  ADAM22,23 = any of ADAM22, ADAM23
  LGI2:ADAM22,23 = complex of ADAM22,23, LGI2
PMID: 21829378

(2) LGI3 binds ADAM22,23,synatxin1
Leucine-rich glioma inactivated 3 (LGI3) is a secreted protein and a member of LGI/epitempin family expressed in the peripheral nerve and interacts with ADAM22 and ADAM23 as well as syntaxin1 in the presynaptic SNARE complex. LGI3 is suggested to be involved in multiple functions. It induces neurite outgrowth and increases phosphorylation of the signal transduction proteins AKT and FAK (focal adhesion kinase) (Park et al. 2010). It appears to promote amyloid beta and synataxin1 endocytosis (Kimura et al. 2007, Okabayashi & Kimura 2008,2010).
Equation: ADAM22,23,syntaxin1 [plasma membrane] + LGI3 [extracellular region] -> LGI3;ADAM22,23,synatxin1 [plasma membrane]
Where:
  ADAM22,23,syntaxin1 = any of ADAM22, ADAM23, STX1
  STX1 = any of STX1A, STX1B
  LGI3;ADAM22,23,synatxin1 = complex of ADAM22,23,syntaxin1, LGI3
PMID: 18628660, 20162351, 20461023, 17387609

(3) LGI1 binds ADAM22 and ADAM23
Leucine-rich glioma inactivated 1 (LGI1) is a secreted protein that interacts with ADAM (A Disintegrin And Metalloprotease) transmembrane proteins, and its mutations are linked to human epilepsy. Although LGI1 mutations can cause epilepsy, its precise functions in the CNS are still poorly understood. It has been suggested to be involved in controlling synaptic transmission at excitatory synapses and cerebellar development (Xie et al. 2015, Fukata et al. 2006). LGI1 binds simulatneously to the extracellular disintegrin domain of ADAM22 and ADAM23 with its EPTP (Epitempin) domain (Fukata et al. 2010) strengthening and stabilizing excitatory synapses. LGI1 interaction with ADAM23 modulates dendritic pruning and synapse elimination during development (Owuor et al. 2009, Zhou et al. 2009). LGI1 and ADAM22 are found to be part of a tripartite complex containing PSD95. PSD95 is expressed on the inner surface of postsynaptic neurons and with its third PDZ domain binds to ADAM22 cytoplasmic C-terminal ETSI-motif and with the first two PDZ domain in turn bind to stargazin. Stargazin is a transmembrane regulatory subunit of AMPA (alpha-amino-3- hydroxy-5-methylisoxazole-4-propionic acid)-receptors that is critical for AMPA-receptor trafficking and gating (Fukata et al. 2006). It has been suggested that LGI1 binds simultaneously ADAM23 and ADAM22, pulling pre and post-synaptic membranes together, physically stabilizing synapses containing these two proteins and strengthening neurotransmission in these synapses (Fukata et al. 2010). As mentioned earlier, LGI1 mutations result in ADPEAF (autosomal dominant partial epilepsy with auditory features) (OMIM 600512) (Kalachikov et al. 2002).
Equation: ADAM22:PSD-95:stargazin [plasma membrane] + ADAM23 [plasma membrane] + LGI1 dimer [extracellular region] -> ADAM22:LGI1 dimer:ADAM23 [plasma membrane]
Where:
  ADAM22:PSD-95:stargazin = complex of DLG4, Gamma subunit of VGCC (Stargazin), ADAM22
  Gamma subunit of VGCC (Stargazin) = any of CACNG2, CACNG3, CACNG4, CACNG8
  LGI1 dimer = complex of 2 LGI1
  ADAM22:LGI1 dimer:ADAM23 = complex of ADAM22:PSD-95:stargazin, ADAM23, LGI1 dimer
PMID: 19796686, 25591666, 9693107, 20133599, 11978770, 23713523, 11431694, 16990550, 11810107, 19701204

(4) LGI1 binds ADAM11
In addition to ADAM22 and ADAM23, LGI1 also binds to ADAM11 (Sagane et al. 2008). ADAM11 is essential for a proper neuronal function because ADAM11-deficient mice showed deficits in special learning, motor coordination and nociceptive response (Takahashi et al 2006a,b).
Equation: ADAM11 [plasma membrane] + LGI1 dimer [extracellular region] -> LGI1 dimer:ADAM11 [plasma membrane]
Where:
  LGI1 dimer:ADAM11 = complex of ADAM11, LGI1 dimer
PMID: 18974846, 16729981, 16504143

(5) LGI4 binds ADAM22,23,11
Leucine-rich glioma inactivated 4 (LGI4) protein is another candidate ligand for ADAM22 receptor. Schwann cells secrete LGI4, which through binding to the axonal receptor ADAM22 drives axonal ensheathment and myelination in the peripheral nervous system (PNS) but not central nervous system. LGI4 secretion defect results in inability of Schwann cells to correctly myelinate peripheral nerves, resulting in peripheral nervous system hypomyelination and the murine claw-paw phenotype (Birmingham et al. 2006). LGI4 interacts with not only ADAM22 but also interacts moderately with ADAM11 and ADAM23 (Ozkaynak et al. 2010, Sagane et al. 2008, Nishino et al. 2010).
Equation: ADAM22,11,23 [plasma membrane] + LGI4 [extracellular region] -> LGI4:ADAM22,11,23 [plasma membrane]
Where:
  ADAM22,11,23 = any of ADAM22, ADAM23, ADAM11
  LGI4:ADAM22,11,23 = complex of ADAM22,11,23, LGI4
PMID: 20220021, 16341215, 21068328, 18974846

Members (14): ADAM11, ADAM22, ADAM23, CACNG2, CACNG3, CACNG4, CACNG8, DLG4, LGI1, LGI2, LGI3, LGI4, STX1A, STX1B